A KEGG ortholog group

[Reactions catalysed]
  Dimethylallyl diphosphate + Isopentenyl diphosphate <=> Diphosphate + Geranyl diphosphate (R01658)

[Pathways]
  Terpenoid backbone biosynthesis (map00900)
  Metabolic pathways (map01100)
  Biosynthesis of secondary metabolites (map01110)

[Modules]
  C10-C20 isoprenoid biosynthesis, plants (M00366)

[Functional classification]
  KEGG Orthology (KO) > Brite Hierarchies > Protein families: metabolism > Prenyltransferases
  Enzymes > 2. Transferases > 2.5  Transferring alkyl or aryl groups, other than methyl groups > 2.5.1  Transferring alkyl or aryl groups, other than methyl groups (only sub-subclass identified to date) > 2.5.1.1  dimethylallyltranstransferase
  Prenyltransferases > Terpene biosynthesis > Prenyl diphosphate synthase

Name of this ortholog: geranyl diphosphate synthase
KEGG ortholog K14066
Symbol: GPS
EC: 2.5.1.1

[Genes in model organisms]
  Arabidopsis thaliana (thale cress): GPS1
  Oryza sativa japonica (Japanese rice): OsSPS1, 9272514

[Cross-references]
  GO: 0004161

[References]
  van Schie CC et al. Geranyl diphosphate synthase is required for biosynthesis of gibberellins. Plant J 52:752-62 (2007) doi:10.1111/j.1365-313X.2007.03273.x
